Organism: Synechococcus sp. (strain JA-2-3B'a(2-13)) (Cyanobacteria bacterium Yellowstone B-Prime)

Member: GTP 3',8-cyclase, gene moaA (CYB_2799), UniProt Q2JI46, EC 4.1.99.22
  GTP + AH2 + S-adenosyl-L-methionine = (8S)-3',8-cyclo-7,8-dihydroguanosine 5'-triphosphate + 5'-deoxyadenosine + L-methionine + A + H(+) [RHEA:49576]
  Cofactors: [4Fe-4S] cluster
  Evidence for the pathway: by sequence model

Pathway: molybdopterin biosynthesis (cofactor biosynthesis) in Synechococcus sp. (strain JA-2-3B'a(2-13)) (Cyanobacteria bacterium Yellowstone B-Prime).
